MDM20 (SGD:S000005436)
Organism: Saccharomyces cerevisiae S288C
Type: Gene Ontology causal activity model

Annotated activities:
- MDM20 acts in mitochondrion inheritance [mutant phenotype: PMID 9105043]
- MDM20 acts in regulation of actin cytoskeleton organization [genetic interaction: PMID 12808144]
- MDM20 acts in cytoskeleton organization [mutant phenotype: PMID 9105043]
- MDM20 acts in N-terminal peptidyl-methionine acetylation [mutant phenotype: PMID 12783868]
Other statements:
- MDM20 (contributes to protein-N-terminal amino-acid acetyltransferase activity) [mutant phenotype: PMID 12783868]